A compound

Properties
  Formula: C6H12O6
  Exact mass: 180.0634
  Mol weight: 180.16

This compound is 1L-chiro-Inositol.
KEGG compound C06151
Also called: (-)-Inositol

Cross-references
  CAS: 551-72-4
  PubChem: 8407
  ChEBI: 27374
  J-GLOBAL: J9.771C
